Proposed model for NFKB repression by TRAF3 in LTBR activation
TRAF3 Controls Activation of the Canonical and Alternative NFκB by the Lymphotoxin Beta Receptor. Pradeep Bista, et al. J Biol Chem. 2010 Apr 23;285(17):12971-12978. PMC2857099, FIGURE 6

Proposed model for NFκB repression by TRAF3 in LTBR activation. TRAF3 inhibits activation of the classical NFκB pathway by interfering with the formation of productive signaling complexes at LTBR. A high level of TRAF3 interferes with the recruitment of TRAF2 to the receptor. In parallel, TRAF3 induces NIK degradation and consequently inhibits the activation of the alternative arm of NFκB. During LTBR signaling, the alternative arm is activated as a result of TRAF3 degradation and NIK derepression. The sustained activation of the alternative arm in the absence of TRAF3 is maintained by an autoactivation loop. Alternative arm activation up-regulates NIK, NFκB2/p100, and RelB transcription by p52 and RelB, and the continued processing of NFκB2/p100 into p52 is induced by derepressed NIK. Additionally, persistent alternative arm activation up-regulates NFκB1 inhibitors such as IκBα and A20, keeping the classical NFκB pathway inactive in the absence of activation signals.

Candidate Homo sapiens genes, from OCR of the figure and alias matching: LTBR, TRAF3, TRAF2
